SynGO synapse annotation of Prkar2b
Organism: Mus musculus
Type: Gene Ontology causal activity model
Rationale: The authors use a PKA RII beta knockout mouse to study its role in synaptic plasticity in the visual cortex. It is shown that long term depression (LTD) is abolished in layer V of the visual cortex. LTD is a postsynaptic process that requires the endocytosis of AMPA receptors (Beattie et al.,Kirkwood and Bear). In the hippocampus, PKA-mediated phosphorylation of GluR1 is required for AMPA trafficking. It has not formally been shown if this is also true in LTD in the visual cortex.. Experimental description: Generation of knock-out and wild-type mice The initial generation of RIIb-/- and AC1/AC8-/- mice has been described previously (Brandon et al., 1998; Wong et al., 1999). Here, to control for modifiers, mutants were subsequently back-crossed seven or more times into either 129 (129S1/SvImJ; Jackson Laboratories, Bar Har- bor, ME) or B6 (C57BL/6; Taconic Farms Inc., Germantown, NY) lines for study.
Gene products: Prkar2b

Annotated activities:
1. activity of Prkar2b [PMID 15483123]
   part of: modulation of chemical synaptic transmission (occurs in glutamatergic synapse (part of neocortex)) [PMID 15483123]